Receptor: TAS1R2
Organism: Homo sapiens
Protein name: Taste receptor type 1 member 2

Ligands in cell-cell communication lists:
(±)-Tryptophan: listed by MetaLinksDB; metabolite binding; score 900
Eicosapentaenoic acid: listed by MetaLinksDB; metabolite binding; score 800
L-Glutamic acid: listed by MetaLinksDB; metabolite binding; score 560
L-trans-alpha-Amino-2-carboxycyclopropaneacetic acid: listed by MetaLinksDB; metabolite binding; score 283
Saccharin: listed by MetaLinksDB; metabolite binding; score 947
Sucrose: listed by MetaLinksDB; metabolite binding; score 959